MNXR160411: Formation of 1-Docosatetraenoylglycerophosphocholine (Delta 7, 10, 13, 16), Sn1-Lpc (22:4) by Phospholipase A2

Reaction: phosphatidylcholine(1+) (MNXM726687) + H2O (WATER) = R total 2 position (MNXM739609) + 1-Docosatetraenoylglycerophosphocholine (Delta 7, 10, 13, 16), Sn1-Lpc (22:4) (MNXM744815)
Not balanced or not checked.

The same reaction in each source database:
- BiGG PCHOLN224_HSPLA2 (Formation of 1-Docosatetraenoylglycerophosphocholine (Delta 7, 10, 13, 16), Sn1-Lpc (22:4) by Phospholipase A2): H+ + R total 2 position + 1-Docosatetraenoylglycerophosphocholine (Delta 7, 10, 13, 16), Sn1-Lpc (22:4) = H2O H2O + Phosphatidylcholine (homo sapiens)
